Interactomic analysis by Ingenuity Pathway Analysis (IPA) of significant molecules
Potential Anti-Inflammatory Effects of the Hydrophilic Fraction of Pomegranate (Punica granatum L.) Seed Oil on Breast Cancer Cell Lines. Susan Costantini, et al. Molecules. 2014 Jun;19(6):8644-8660. PMC6271692, F5

Interactomic analysis by Ingenuity Pathway Analysis (IPA) of significant molecules. The interactome shows the close functional association between significant cytokines (evidenced with cyan symbols) as well as the paths in which other functionally relevant molecules are also involved (evidenced with white symbols). In particular, some hub node (ESR1, NF-kB, NOS2, RELA subunit, and STAT1) are evidenced by green symbols.

Automatic matches of the figure's words to Homo sapiens gene names (unchecked): IL2, NAMPT, VEGFA, CCL4, CCL3, IL17A, CCL2, IL12A, IL1A, TNF, IL6, CCR7, EFNA1, NOS2, PSMB9, RPRM, ESR1, STAT1, RELA, RORC, MGMT, NKRF, ZFP36
